Type: synthetic organic

Targets:
- CB1 receptor [CNR1] (antagonist; pKi 5.6; human; PMID 30033591)
- CB2 receptor [CNR2] (agonist; pKi 6.7; human; PMID 30033591)
- Peroxisome proliferator-activated receptor-γ [PPARG] (agonist; pIC50 5.5; human; PMID 30033591)

Ligand: VCE-004.3